asnovolin I + S-adenosyl-L-methionine = asnovolin K + S-adenosyl-L-homocysteine
Rhea reaction RHEA:67060

Left side:
- asnovolin I [asnovolin I(1−)]: CHEBI:167684; formula C25H33O6, charge -1; SMILES CC1=C2O[C@@]3(C[C@]2(C)C(C)=C(C(=O)[O-])C1=O)[C@@H](C)CC[C@H]1C(C)(C)OC(=O)CC[C@@]13C
- S-adenosyl-L-methionine [S-adenosyl-L-methionine zwitterion]: CHEBI:59789; formula C15H23N6O5S, charge 1; SMILES C[S+](CC[C@H]([NH3+])C(=O)[O-])C[C@H]1O[C@@H](n2cnc3c(N)ncnc32)[C@H](O)[C@@H]1O
Right side:
- asnovolin K: CHEBI:167685; formula C26H36O6, charge 0; SMILES COC(=O)C1=C(C)[C@@]2(C)C[C@]3(OC2=C(C)C1=O)[C@@H](C)CC[C@H]1C(C)(C)OC(=O)CC[C@@]13C
- S-adenosyl-L-homocysteine [S-adenosyl-L-homocysteine zwitterion]: CHEBI:57856; formula C14H20N6O5S, charge 0; SMILES Nc1ncnc2c1ncn2[C@@H]1O[C@H](CSCC[C@H]([NH3+])C(=O)[O-])[C@@H](O)[C@H]1O
Reaction SMILES (left to right): [H][C@@]12CC[C@H](C)[C@@]3(C[C@]4(C)C(C)=C(C(=O)[O-])C(=O)C(C)=C4O3)[C@@]1(C)CCC(=O)OC2(C)C.C[S+](CC[C@H]([NH3+])C(=O)[O-])C[C@H]1O[C@@H](N2C=NC3=C2N=CN=C3N)[C@H](O)[C@@H]1O>>[H][C@@]12CC[C@H](C)[C@@]3(C[C@]4(C)C(C)=C(C(=O)OC)C(=O)C(C)=C4O3)[C@@]1(C)CCC(=O)OC2(C)C.NC1=NC=NC2=C1N=CN2[C@@H]1O[C@H](CSCC[C@H]([NH3+])C(=O)[O-])[C@@H](O)[C@H]1O
Status: approved, chemically balanced.

Enzymes curated in Swiss-Prot (1 proteins, 1 organisms):
- Aspergillus novofumigatus (strain IBT 16806): nvfJ, Asnovolin E/Chermesin D methyltransferase nvfJ (A0A2I1BSV7; physiological direction left-to-right; experimental; PMID:29968715)

Literature: PMID:29968715
